OptFlux repository model iAK692: Sulfite exchange
Organism: an organism that the file does not name
2 reactions.

1. Sulfite transport via diffusion (extracellular to periplasm)
   SO3 [cytosol] → SO3 [extra_organism]

Boundary reactions, extra_organism, leaves the system: SO3.